Reaction: 10 H+ + 11 NADPH + S-Adenosyl-L-methionine + Acetyl-CoA + 8 Malonyl-CoA <-> 6 H2O + 11 NADP+ + 9 Coenzyme A + 8 CO2 + S-Adenosyl-L-homocysteine + Dihydromonacolin L (SABIO-RK)